Ro 31-8220
organism not stated, Comparative Toxicogenomics Database, MeSH C064758

Ro 31-8220 results in decreased activity of protein:
- DUSP1 (PMID 18054255)
- RPS6KA3 (PMID 21488662)

Ro 31-8220 results in decreased expression of protein:
- NFE2L2, NQO1 (PMID 31299238)

Interactions in context:
- TNF protein promotes the reaction [Ro 31-8220 results in increased activity of CASP3 protein] (PMID 18054255)
- TNF protein promotes the reaction [Ro 31-8220 results in increased activity of CASP8 protein] (PMID 18054255)
- Ro 31-8220 inhibits the reaction [Chalcone analog results in increased expression of NFE2L2 protein] (PMID 31299238)
- Ro 31-8220 inhibits the reaction [sulforaphane results in increased expression of NFE2L2 protein] (PMID 31299238)
- Ro 31-8220 inhibits the reaction [Chalcone analog results in increased expression of NQO1 protein] (PMID 31299238)
- Ro 31-8220 inhibits the reaction [sulforaphane results in increased expression of NQO1 protein] (PMID 31299238)

Effects on cell and tissue processes:
- [Ro 31-8220 co-treated with TNF protein] results in increased apoptotic DNA fragmentation, in Cartilage, Chondrocytes, Cells, Cultured (PMID 18054255)
- Indomethacin promotes the reaction [[Ro 31-8220 co-treated with IL1B protein] results in increased apoptotic process], in Cartilage, Chondrocytes, Cells, Cultured (PMID 18054255)
- [Ro 31-8220 co-treated with IL1B protein] results in increased apoptotic process, in Cartilage, Chondrocytes, Cells, Cultured (PMID 18054255)
- TNF protein promotes the reaction [Ro 31-8220 results in increased apoptotic process], in Cartilage, Chondrocytes, Cells, Cultured (PMID 18054255)
- Ro 31-8220 metabolite inhibits the reaction [CCL2 protein promotes the reaction [Serotonin results in increased positive regulation of vascular associated smooth muscle cell proliferation]], in Myocytes, Smooth Muscle, Cells, Cultured (PMID 11455205)
